1700123M08Rik (MGI:MGI:1923915)
GO-CAM causal activity model. Organism: Mus musculus.

Annotated activities:
- 1700123M08Rik acts causally upstream of or within response to wounding [PMID 24917243]